ZDB-PUB-180722-24
Organism: Danio rerio
Type: Gene Ontology causal activity model
Gene products: hif1ab, pdgfaa

Activities:
1. activity of pdgfaa [PMID 30031069]
   is causally upstream of, positive effect (+) step 2 (hif1ab activity) [PMID 30031069]
2. activity of hif1ab [PMID 30031069]
   is causally upstream of or within, positive effect (+) neural crest cell migration [PMID 30031069]
3. activity of pdgfaa [PMID 30031069]
   is causally upstream of or within, positive effect (+) neural crest cell migration [PMID 30031069]
Other statements:
- molecular_function
- neural crest cell migration
- pdgfaa